PGM1 (HGNC:8905)
GO-CAM causal activity model. Organism: Homo sapiens.
Gene products: PGM1

Activities:
1. activity of PGM1 [PMID 28882528]
   is causally upstream of or within glycogen catabolic process [PMID 28882528]